# Toll/interleukin-1 receptor domain-containing adapter protein (TIRAP, UniProt P58753)

Organism: Homo sapiens

## Function
Adapter involved in TLR2 and TLR4 signaling pathways in the innate immune response. Acts via IRAK2 and TRAF-6, leading to the activation of NF-kappa-B, MAPK1, MAPK3 and JNK, and resulting in cytokine secretion and the inflammatory response. Positively regulates the production of TNF-alpha and interleukin-6.

## Regulation
[Toll-like receptor 1:Toll-like receptor 2:Toll/interleukin-1 receptor domain-containing adapter protein:Myeloid differentiation primary response protein MyD88] activates (+) Interleukin-1 receptor-associated kinase 4
[Toll-like receptor 2:Toll-like receptor 6:Toll/interleukin-1 receptor domain-containing adapter protein:Myeloid differentiation primary response protein MyD88] activates (+) Interleukin-1 receptor-associated kinase 4
[Toll-like receptor 4:Lymphocyte antigen 96] activates (+) [Toll/interleukin-1 receptor domain-containing adapter protein:Toll-interacting protein]
[Toll/interleukin-1 receptor domain-containing adapter protein:Toll-interacting protein] activates (+) MYD88,IRAK (myddosome)
[Myeloid differentiation primary response protein MyD88:Toll/interleukin-1 receptor domain-containing adapter protein:TNF receptor-associated factor 6] activates (+) LPS Receptor Complex